UMP biosynthesis via de novo pathway in Mycolicibacterium gilvum (strain PYR-GCK) (Mycobacterium gilvum (strain PYR-GCK))

Class: Pyrimidine metabolism

Sub-pathway: (S)-dihydroorotate from bicarbonate
Step 1 of 3: Carbamoyl phosphate synthase large chain, gene carB (Mflv_3743), UniProt A4TBY6, EC 6.3.4.16, 6.3.5.5
  hydrogencarbonate + L-glutamine + 2 ATP + H2O = carbamoyl phosphate + L-glutamate + 2 ADP + phosphate + 2 H(+) [RHEA:18633]
  hydrogencarbonate + NH4(+) + 2 ATP = carbamoyl phosphate + 2 ADP + phosphate + 2 H(+) [RHEA:18029]
  Cofactors: Mg(2+), Mn(2+)
  Evidence for the pathway: by sequence model
Step 2 of 3: Aspartate carbamoyltransferase catalytic subunit, gene pyrB (Mflv_3747), UniProt A4TBY0, EC 2.1.3.2
  carbamoyl phosphate + L-aspartate = N-carbamoyl-L-aspartate + phosphate + H(+) [RHEA:20013]
  Evidence for the pathway: by sequence model

Sub-pathway: orotate from (S)-dihydroorotate (quinone route)
Step 1 of 1: Dihydroorotate dehydrogenase (quinone), gene pyrD (Mflv_3039), UniProt A4TB97, EC 1.3.5.2
  (S)-dihydroorotate + a quinone = orotate + a quinol [RHEA:30187]
  Cofactors: FMN
  Location: Cell membrane; Peripheral membrane protein
  Function: Catalyzes the conversion of dihydroorotate to orotate with quinone as electron acceptor.
  Evidence for the pathway: by sequence model
